Relations of Homo sapiens POLR1H in Comparative Toxicogenomics Database, through Pathway Commons
Gene-to-gene relations here were derived automatically, often by joining two papers through a shared chemical. They need not mean that one gene acts on the other.

POLR1H catalyses a step that follows the step catalysed by ABCB1 [PMID 14726695, 15861398]; ABCG2 [PMID 14726695, 19232821]; AKR1B1 [PMID 14726695, 37257577]; SLC22A4 [PMID 14726695, 37453608]; SLC22A5 [PMID 14726695, 37453608]; SLC29A4 [PMID 14726695, 37453608]; SLC9A1 [PMID 14726695].
POLR1H has its expression controlled by TP73.
POLR1H has its state changed by AQP7 [PMID 11972053, 32406909]; AQP9 [PMID 11972053, 19341753, 32406909]; AS3MT [PMID 28537708, 32406909]; CTSL [PMID 23968587, 32406909]; GSTO1 [PMID 16930657, 32406909]; PNP [PMID 12928150, 19248796, 32406909]; SLCO1B1 [PMID 16479312, 32406909].
POLR1H is affected by 2-methylcholine [PMID 21179406]; 4-phenylbutyric acid [PMID 14583596]; CGP 52608 [PMID 28238834]; Delta(9)-tetrahydrocannabinol [PMID 29691375]; Lactic Acid [PMID 30851411]; N(alpha)-methyl-L-tryptophan [PMID 31054353]; Resveratrol [PMID 23557933]; Verapamil [PMID 14726695]; arsenite(3-) [PMID 32406909]; benzo[a]pyrene [PMID 27901495]; benzo[a]pyrene diol epoxide I [PMID 20382639]; bisphenol A [PMID 21786754, 30903817]; bisphenol F [PMID 31601247]; cadmium atom [PMID 35301059]; copper(II) sulfate [PMID 19549813]; coumestrol [PMID 19167446]; cyclosporin A [PMID 27989131]; dicrotophos [PMID 28302478]; doxorubicin [PMID 29803840]; fulvestrant [PMID 31601247]; hydrogen peroxide [PMID 21179406]; phenobarbital [PMID 19159669]; quercetin [PMID 21632981]; sirolimus [PMID 21245298]; sunitinib [PMID 31533062].
POLR1H is affected by temozolomide [PMID 31758290]; valproic acid [PMID 23179753, 25979313, 27188386, 28001369].
POLR1H is in a complex with G3BP1; RORA.